A KEGG ortholog group

## Functional classification
* KEGG Orthology (KO) > Brite Hierarchies > Protein families: genetic information processing > Messenger RNA biogenesis
* KEGG Orthology (KO) > Brite Hierarchies > Protein families: genetic information processing > Membrane trafficking
* Enzymes > 4. Lyases > 4.6  Phosphorus-oxygen lyases > 4.6.1  Phosphorus-oxygen lyases (only sub-subclass identified to date) > 4.6.1.18  this ortholog
* Messenger RNA biogenesis > Eukaryotic type > mRNA degradation factors > Other degradation factors > RNases
* Membrane trafficking > Autophagy > Chaperone mediated autophagy (CMA) > Selective cargos

Name of this ortholog: pancreatic ribonuclease
KEGG ortholog K01168
Symbol: RNASE1_2
EC: 4.6.1.18

## Genes in model organisms
* Homo sapiens (human): RNASE1, RNASE2
* Mus musculus (house mouse): Rnase1, Ear7, Ear4, Rnase2b
* Rattus norvegicus (rat): Ear1, Rnase1l2, Rnase1, Rnase2

## Cross-references
* GO: 0004522

## References
* Rosenberg HF. RNase A ribonucleases and host defense: an evolving story. J Leukoc Biol 83:1079-87 (2008) doi:10.1189/jlb.1107725
* Teufel DP et al. Mutational analysis of the complex of human RNase inhibitor and human eosinophil-derived neurotoxin (RNase 2). Biochemistry 42:1451-9 (2003) doi:10.1021/bi026852o
